EGFR mutation in glioblastoma
KEGG variant 1956v5, Homo sapiens
Type: Gain of function
Gene: EGFR  epidermal growth factor receptor isoform a precursor

[Variations]
  EGFRvIII (deletion of exons 2–7 or amino acids 6-273)

[Networks]
  ERK signaling (cancer) (nt06210)
  PI3K signaling (cancer) (nt06214)
  Glioma (nt06273)
  MAPK signaling (nt06526)
  PI3K signaling (nt06530)

[Diseases]
  Glioma (H00042)

[References]
  Gan HK et al. The epidermal growth factor receptor variant III (EGFRvIII): where wild things are altered. FEBS J 280:5350-70 (2013) doi:10.1111/febs.12393
  An Z et al. Epidermal growth factor receptor and EGFRvIII in glioblastoma: signaling pathways and targeted therapies. Oncogene 37:1561-1575 (2018) doi:10.1038/s41388-017-0045-7
